# DMD
Organism: Homo sapiens
Identifier: P11532
Protein name: Dystrophin

Regulation collected from pathway and interaction resources:
ANK2 (Ankyrin-2) activates DMD [SIGNOR; PMID 19109891]
ANK3 (Ankyrin-3) activates DMD [SIGNOR; PMID 19109891]
ATM (Serine-protein kinase ATM) acts on DMD [SPIKE; PMID 20068231]
ATR (Serine/threonine-protein kinase ATR) acts on DMD [SPIKE; PMID 20068231]
PRKDC (DNA-dependent protein kinase catalytic subunit) acts on DMD [SPIKE; PMID 20068231]
Signalling regulators without a cited paper, each inhibits DMD: YY1 [Wang]
MYOD1 (Myoblast determination protein 1) induces transcription of DMD [ExTRI, GEREDB, NTNU.Curated, PAZAR, DoRothEA confidence D; PMID 11259421, 1316911, 22727434, 8784808, 9571041]
SP1 (Transcription factor Sp1) induces transcription of DMD [ExTRI, Pavlidis2021; PMID 15550398, 19943855, 27143785]
SRF (Serum response factor) induces transcription of DMD [ARACNe-GTEx, DoRothEA-A, ExTRI, NTNU.Curated, PAZAR, TRRUST, DoRothEA confidence A; PMID 11259421, 9032300, 9571041]
SP3 (Transcription factor Sp3) induces transcription of DMD [ExTRI, Pavlidis2021; PMID 15550398, 27143785]
YY1 (Transcriptional repressor protein YY1) represses transcription of DMD [ExTRI, NTNU.Curated, Pavlidis2021; PMID 27143785, 9837957]
AR (Androgen receptor) regulates transcription of DMD [HTRIdb; PMID 20610535]
FOXP3 (Forkhead box protein P3) regulates transcription of DMD [HTRIdb; PMID 20554955]
Transcription factors without a cited paper, each regulates transcription of DMD: JUN [JASPAR, ReMap, RegNetwork, TRED, DoRothEA confidence B]
hsa-miR-31 targets the mRNA of DMD [miRTarBase; PMID 21212803]
Binding partners, no direction known: ACTA1 [HINT, HPRD, SPIKE; PMID 11259305, 1544421, 16189514]; ACTC1 [HPRD, SPIKE; PMID 11997265, 16189514]; CTNNAL1 [HINT, HuRI, IntAct; PMID 21115837, 33961781, 25416956, 32296183]; DAG1 [BioGRID, HINT, HPRD, KEGG, LMPID, Lit-BM-17; PMID 10932245, 7592992, 10355629, 19109891]; DMD [HINT, HPRD; PMID 10801490, 22911693]; DTNA [HINT, HPRD, IntAct, Lit-BM-17, SPIKE; PMID 10767429, 16448387, 33961781, 9356463, 9701558, 16713569]; DTNB [HINT, HPRD, HuRI, IntAct, SPIKE; PMID 10545507, 16448387, 33961781, 9395493, 25416956, 31515488]; HAUS1 [HINT, IntAct; PMID 33961781, 25416956]; KRT19 [HPRD, Lit-BM-17, SPIKE; PMID 16000376, 17145710]; KRT8 [HPRD, SPIKE; PMID 16000376, 17145710]; MAP3K5 [SPIKE; PMID 20936779]; SNTA1 [BioGRID, HINT, HPRD, IntAct; PMID 7890602, 10747910, 33961781, 9356463, 11571312]; SNTB1 [HINT, HPRD, IntAct, SPIKE; PMID 33961781, 7844150, 8576247, 17145710]; SNTB2 [BioGRID, HINT, HPRD, IntAct, SPIKE; PMID 22937058, 33961781, 8576247, 17145710]; SNTG1 [HINT, HPRD; PMID 10747910, 11352924, 33961781]; SNTG2 [HINT, HPRD; PMID 10747910, 33961781]

Intercellular roles and location: intracellular, plasma membrane